ERRFI1
Type: protein
Organism: Homo sapiens
Identifier: Q9UJM3
Protein name: ERBB receptor feedback inhibitor 1

Curated causal relations that act on it:
EGFR (Epidermal growth factor receptor) up-regulates the activity of ERRFI1 by phosphorylation at Tyr394 (KKVSSTHyYLLPERP); target modified by phosphorylation:Tyr395.
  Evidence (PMID 26280531; Mus musculus, NIH-3T3 cell): "here we found that the epidermal growth factor receptor (EGFR) phosphorylates Mig6 on Y394 and that this phosphorylation is primed by prior phosphorylation of an adjacent residue, Y395, by Src."

CHEK1 (Serine/threonine-protein kinase Chk1) down-regulates the activity of ERRFI1 by phosphorylation at Ser251 (RRLRRSHsGPAGSFN).
  Evidence (PMID 22505024; in vitro): Our results suggest that Chk1 phosphorylates Mig-6 on Ser 251, resulting in the inhibition of Mig-6, and that Chk1 acts as a positive regulator of EGF signalling. This is a novel function of Chk1.

SRC (Proto-oncogene tyrosine-protein kinase Src) down-regulates the activity of ERRFI1 by phosphorylation.
  Evidence (PMID 26280531; Homo sapiens): Prior phosphorylation of Y395 dramatically increases the rate of EGFR phosphorylation of Mig6 on Y394 in vitro, and suppression of Src activity pharmacologically or by shRNA decreased phosphorylation of Mig6 on this site in cells, impairing EGFR binding and inhibition. We further found that Mig6 inhibition of EGFR is modulated by Src via phosphorylation of Mig6 on Y395.